MNXR171205: reaction in the MetaNetX namespace

Reaction: NADH + H(+) + (6E)-8-oxogeraniol = (6E)-8-hydroxygeraniol + NAD(+)
Mass and charge balanced.
Compounds:
- NADH (MNXM10; chebi:57945), C21H27N7O14P2, charge -2, SMILES NC(=O)C1=CN([C@@H]2O[C@H](COP(=O)([O-])OP(=O)([O-])OC[C@H]3O[C@@H](N4C=NC5=C4N=CN=C5N)[C@H](O)[C@@H]3O)[C@@H](O)[C@H]2O)C=CC1
- H(+) (MNXM1; mnx:PROTON), H, charge 1, SMILES [H+]
- (6E)-8-oxogeraniol (MNXM733500; chebi:64236), C10H16O2, charge 0, SMILES C/C(C=O)=C\CC/C(C)=C/CO
- (6E)-8-hydroxygeraniol (MNXM1107746; chebi:64235), C10H18O2, charge 0, SMILES C/C(=C\CC/C(C)=C/CO)CO
- NAD(+) (MNXM8; chebi:57540), C21H26N7O14P2, charge -1, SMILES NC(=O)C1=CC=C[N+]([C@@H]2O[C@H](COP(=O)([O-])OP(=O)([O-])OC[C@H]3O[C@@H](N4C=NC5=C4N=CN=C5N)[C@H](O)[C@@H]3O)[C@@H](O)[C@H]2O)=C1

The same reaction in each source database:
- Rhea 58856: (6E)-8-hydroxygeraniol + NAD(+) = (6E)-8-oxogeraniol + NADH + H(+)
